Candidate Homo sapiens genes, from OCR of the figure and alias matching: NLRP3, RHOA, IL1B, CEBPB, ARG1

Caption: Activation of the P2X7 receptor with extracellular ATP opens a cation-specific ion channel that results in the influx of Ca2+ and Na+ and the efflux of K+. Prolonged exposure to ATP creates a pore in the cell membrane that further increases the intracellular Ca2+ concentration as well as allowing passage of larger molecules. This alteration in the ionic environment of the cell triggers a number of cellular pathways. Efflux of K+ stimulates the formation of the inflammasome, resulting in the activation of caspase-1. Caspase-1 then cleaves pro-IL-1β and pro-IL-18 to produce IL-1β and IL-18, which are then secreted from the cell as part of the inflammatory response. The efflux of K+ and influx of Na+ also activates the stress-activated protein kinase (SAPK)/c-Jun N-terminal kinases (JNK) pathway, resulting in the induction of apoptosis. The influx of Ca2+ activates phospholipase D via RhoA, leading to phagosome/lysosome fusion and the killing of intracellular pathogens. Influx of Ca2+ can also activate the mitogen-activated protein kinase p38, stimulating a number of downstream effects. Phosphorylation of p38 leads to the assembly of NADPH oxidase at the plasma membrane, and the subsequent production of superoxide (O2−), enhances nuclear factor kappa B (NFκB) activation via toll-like receptor (TLR) signalling and the subsequent transcription of inducible nitric oxide synthase (iNOS) and production of nitric oxide (NO), as well as production of tumour necrosis factor (TNF) and IL-6. It can also lead to the phosphorylation of cAMP response elements binding protein (CREB) via mitogen- and stress-activated kinase 1 (MSK1). Phosphorylated CREB (CREB-P) sequesters CREB binding protein (CBP), a co-transcription factor required for NFκB-mediated gene transcription, and inhibits transcription of NFκB-controlled genes. Phosphorylated CREB/CBP also stimulates the production of cAMP-responsive genes such as Cebpb that act to modulate the inflammatory response through the production of arginase-1 (Arg-1) and IL-10.
Paper: The Role of the P2X7 Receptor in Infectious Diseases. Catherine M. Miller, et al. PLoS Pathog. 2011 Nov;7(11):e1002212. PMC3213081, Figure 1
Pathway figure: The P2X7 Receptor in Infectious Diseases
